A human network variation map (an asterisk marks a variant)

Members
CXCR4-GNAQ-PLCB/G-calcineurin signaling pathway (N00401): CXCL12 -> CXCR4 -> GNAQ -> (PLCB,PLCG) -> IP3 -> Ca2+ -> CALM == CN -> NFAT
HIV gp120 to CXCR4-GNAQ-PLCB/G-calcineurin (N00432): Env -> (CXCR4,CCR5) -> GNAQ
HCMV US28 to GNAQ-PLCB/G-calcineurin signaling pathway (N00402): US28 -> GNAQ
HCMV UL33 to GNAQ-PLCB/G-calcineurin signaling pathway (N00407): UL33 -> (GNAQ,GNA11)
CXCL12-CXCR4-PKC-ERK signaling pathaway (N00546): CXCL12 -> CXCR4 -> GNAQ -> (PLCB,PLCG) -> IP3 -> Ca2+ -> PKC -> RAF -> MEK -> ERK
HBV LHBs to PKC-ERK signaling pathway (N00547): S -> PKC
DRD1-GNAS-AC-PKA signaling pathway (N00410): DA -> DRD1 -> GNAS -> ADCY5 -> cAMP -> PKA -> CREB
HCMV UL33 to GNAS-AC-PKA signaling pathway (N00411): UL33 -> GNAS
CX3CR1-GNAI-AC-PKA signaling pathway (N00403): CX3CL1 -> CX3CR1 -> GNAI -| ADCY -> cAMP -> PKA
HCMV US28 to GNAI-AC-PKA signaling pathway (N00404): US28 -> (GNAI,GNAO)
HCMV UL33 to GNAI-AC-PKA signaling pathway (N00412): UL33 -> (GNAI,GNAO)
CXCR4-GNAI-PI3K-BAD signaling pathway (N00430): CXCL12 -> CXCR4 -> GNAI -> PI3K -> PIP3 -> AKT -| BAD
HIV gp120 to CXCR4-GNAI-PI3K-BAD signaling pathway (N00431): Env -> (CXCR4,CCR5) -> GNAI
CXCR4-GNA12/13-Rho signaling pathway (N00405): CXCL12 -> CXCR4 -> GNA12/13 -> (ARHGEF12,ARHGEF1) -> RHOA -> ROCK1/2
HCMV US28 to GNA12/13-Rho signaling pathway (N00406): (CCL2/3/4/5,CX3CL1) -> US28 -> GNA12/13
LPAR-GNB/G-Rho signaling pathway (N00408): LPA -> LPAR -> GNB/G -> RHOA
HCMV UL33 to GNB/G-Rho signaling pathway (N00409): UL33 -> GNB/G
CXCR-GNB/G-ERK signaling pathway (N00152): CXCL8 -> CXCR2 -> GNB/G -> RAS -> RAF1 -> MEK -> ERK
KSHV vGPCR to GNB/G-ERK signaling pathway (N00157): vGPCR -> GNB/G
CXCR4-GNB/G-RAC signaling pathway (N00433): CXCL12 -> CXCR4 -> GNB/G -> RAC -> PAK1 -> LIMK1 -> CFL
HIV gp120 to CXCR4-GNB/G-RAC signaling pathway (N00434): Env -> (CXCR4,CCR5) -> GNB/G
CCR2-GNB/G-PI3K-NFKB signaling pathway (N00399): CCL2 -> CCR2 -> GNB/G -> PI3K -> PIP3 -> AKT -> IKK -> NFKBIA -> NFKB
HCMV US28 to GNB/G-PI3K-NFKB signaling pathway (N00400): US28 -> GNB/G
CCR/CXCR-GNB/G-PI3K-RAC signaling pathway (N00153): (CC,CXC) -> (CCR,CXCR) -> GNB/G -> PI3Kgamma -> PREX1 -> RAC1
KSHV vCCL1/2/3 to CCR signaling pathway (N00462): (vCCL1,vCCL2,vCCL3) -> (CCR3,CCR4,CCR8)
KSHV vCCL2 to CCR signaling pathway (N00212): vCCL2 -| (CCR1,CCR5)
KSHV vGPCR to GNB/G-PI3K-JNK signaling pathway (N00178): vGPCR -> GNB/G
CXCR-GNB/G-PI3K-AKT signaling pathway (N00154): CXCL8 -> CXCR2 -> GNB/G -> PI3Kgamma -> PIP3 -> AKT -> MTOR
HCMV vCXCL to CXCR-GNB/G-PI3K-AKT signaling pathway (N00427): vCXCL1 -> CXCR2
KSHV vGPCR to GNB/G-PI3K-AKT signaling pathway (N00158): vGPCR -> GNB/G
CXCR4-GNB/G-PLCB-PKC signaling pathway (N00413): CXCL12 -> CXCR4 -> GNB/G -> PLCB -> (Ca2+,DAG) -> PKC -> PTK2B -> (PTK2+BCAR1+CRK+PXN)
HCMV US27 to CXCR4-GNB/G-PLCB-PKC signaling pathway (N00414): US27 -> Ca2+ -> PKC
CCR5-GNB/G-PLCB/G-PKC signaling pathway (N00428): CCL5 -> CCR5 -> GNB/G -> PLCB -> (Ca2+,DAG) -> PKC
HCMV UL22A to CCR5-GNB/G-PLCB/G-PKC signaling pathway (N00429): UL22A -| CCL5

Name of this map: Chemokine signaling (viruses)
KEGG network variation map nt06124, Homo sapiens
Category:
